Reaction: H2O + Cloxacillin <-> Substituted beta-amino acid (SABIO-RK)
MetaNetX Reaction: MNXR132804

Bacteroides fragilis: beta-lactamase (EC 3.5.2.6), ccrA (P25910). Source: Biochemical characterization of the metallo-beta-lactamase CcrA from Bacteroides fragilis TAL3636 (PMID 1510410).
  Cloxacillin + H2O => Substituted beta-amino acid; rate law Michaelis-Menten; recombinant; pH 7.2, 25 °C; kcat 690 s^-1, Km(Cloxacillin) 0.00011 M
Burkholderia pseudomallei: beta-lactamase (EC 3.5.2.6), oxa-57 (Q6ZZZ2). Source: Functional characterization of OXA-57, a class D beta-lactamase from Burkholderia pseudomallei (PMID 15793160).
  Cloxacillin + H2O => Substituted beta-amino acid; recombinant; Km(Cloxacillin) 2.87e-05 ± 4.2e-06 M, kcat 0.51 ± 0.1 s^-1, kcat/Km(Cloxacillin) 1.79e+04 M^-1 s^-1
  H2O + Cloxacillin => Substituted beta-amino acid
  Cloxacillin + H2O => Substituted beta-amino acid
Citrobacter diversus: beta-lactamase (EC 3.5.2.6).
  Cloxacillin + H2O => Substituted beta-amino acid; rate law Michaelis-Menten; pH 7.2, 30 °C; kcat 0.04 ± 0.004 s^-1, concentration(Cloxacillin) 0.0001 to 0.0004 M, Km(Cloxacillin) 0 to 0.0001 M
  H2O + Cloxacillin => Substituted beta-amino acid; rate law Michaelis-Menten; pH 7.2, 30 °C; concentration(Cloxacillin) 0.0001 to 0.0004 M, kcat 0.024 ± 0.003 s^-1, Km(Cloxacillin) 0 to 0.0001 M
Moraxella catarrhalis: beta-lactamase (EC 3.5.2.6), bla (Q49095). Source: Characterization of cell-bound papain-soluble beta-lactamases in BRO-1 and BRO-2 producing strains of Moraxella (Branhamella) catarrhalis and Moraxella nonliquefaciens (PMID 1396750).
  H2O + Cloxacillin => Substituted beta-amino acid; rate law Michaelis-Menten; pH 7, 30 °C; Km(Cloxacillin) 1.5e-06 M, kcat/Km(Cloxacillin) 5.7e+06 M^-1 s^-1, concentration(Cloxacillin) 7.5e-07 to 7.5e-06 M, kcat 8.6 s^-1
Moraxella catarrhalis: beta-lactamase (EC 3.5.2.6), bla (Q59514). Source: Characterization of cell-bound papain-soluble beta-lactamases in BRO-1 and BRO-2 producing strains of Moraxella (Branhamella) catarrhalis and Moraxella nonliquefaciens (PMID 1396750).
  Cloxacillin + H2O => Substituted beta-amino acid; rate law Michaelis-Menten; pH 7, 30 °C; kcat/Km(Cloxacillin) 3.6e+06 M^-1 s^-1, concentration(Cloxacillin) 7e-07 to 7e-06 M, kcat 5 s^-1, Km(Cloxacillin) 1.4e-06 M
Serratia fonticola: beta-lactamase (EC 3.5.2.6), P80545. Source: Characterization and amino acid sequence analysis of a new oxyimino cephalosporin-hydrolyzing class A beta-lactamase from Serratia fonticola CUV (PMID 9300809).
  H2O + Cloxacillin => Substituted beta-amino acid; rate law Michaelis-Menten; recombinant; pH 7, 37 °C; kcat/Km(Cloxacillin) 2.1e+06 M^-1 s^-1, Km(Cloxacillin) 4.3e-05 M, kcat 90 s^-1
Shewanella algae: beta-lactamase (EC 3.5.2.6), blaOXA-55 (Q6VCW0). Source: Genetic and biochemical characterization of a chromosome-encoded carbapenem-hydrolyzing ambler class D beta-lactamase from Shewanella algae (PMID 15105119).
  H2O + Cloxacillin => Substituted beta-amino acid; recombinant; pH 7, 30 °C; kcat 0.5 s^-1, kcat/Km(Cloxacillin) 3000 M^-1 s^-1, Km(Cloxacillin) 0.00019 M
Treponema pallidum: beta-lactamase (EC 3.5.2.6), TP_0574 (P29723). Source: A novel beta-lactamase activity from a penicillin-binding protein of Treponema pallidum and why syphilis is still treatable with penicillin (PMID 14747460).
  H2O + Cloxacillin => Substituted beta-amino acid; rate law Michaelis-Menten; recombinant; pH 7.4, 22 °C; kcat 5 ± 0.6 s^-1, kcat/Km(Cloxacillin) 5e-06 ± 1e-06 M^-1 s^-1, concentration(Cloxacillin) 2e-06 to 5e-05 M, concentration(unknown compound) 2e-08 M, Km(Cloxacillin) 9.67e-05 M